Organism: Homo sapiens
Source: miRTarBase
Content: experimentally tested microRNA to target interactions; genes are those of the organism named

Weak evidence from HITS-CLIP, PMID 19536157 (6):
BMI1, COMMD3-BMI1, CYYR1, NDUFAF7, SLC25A21, ZNF546

Weak evidence from HITS-CLIP, PMID 23313552 (13):
ANAPC16, COPB2, ICOSLG, ITGA3, KLF10, MBNL1, MYOM2, RUFY2, SEMA4D, SFT2D3, SPAG9, TM4SF1, ZNF800

Weak evidence from HITS-CLIP, PMID 23824327 (9):
- BRPF3 (bromodomain and PHD finger containing 3)
- DUSP6 (dual specificity phosphatase 6)
- GREM1 (gremlin 1, DAN family BMP antagonist)
- MSH6 (mutS homolog 6)
- PAPOLG (poly(A) polymerase gamma)
- POLA2 (DNA polymerase alpha 2, accessory subunit)
- PURA (purine rich element binding protein A)
- TNIP3 (TNFAIP3 interacting protein 3)
- ZNF585A (zinc finger protein 585A)

Weak evidence from HITS-CLIP, PMID 27418678 (3):
LPP, CNKSR2, PRKAR2A

Weak evidence from PAR-CLIP, PMID 20371350 (13):
ADM ATP13A3 CSTF2 DLX2 EIF4A2 MDM2 NAA30 NOLC1 RPS16 TES TTC33 WNK1 ZNF181

Weak evidence from PAR-CLIP, PMID 21572407 (19):
AASDHPPT ACP1 DSG2 HBP1 HOXA10 MGAT4C RCAN2 RNF11 RORA SIPA1L2 SLC16A14 SLC35A5 SNX16 SYF2 TBC1D8 TOR1AIP2 VEZF1 ZNF136 ZNF264

Weak evidence from PAR-CLIP, PMID 22012620 (7):
LDLR, BRI3BP, PPP1R10, ABCC4, OCIAD1, ALG10B, DIPK1C

Weak evidence from PAR-CLIP, PMID 22100165 (1):
HAT1

Weak evidence from PAR-CLIP, PMID 22291592 (2):
- BTG1 (BTG anti-proliferation factor 1)
- ACVR2B (activin A receptor type 2B)

Weak evidence from PAR-CLIP, PMID 23446348 (13):
- ADH1B (alcohol dehydrogenase 1B (class I), beta polypeptide)
- E2F8 (E2F transcription factor 8)
- CREBL2 (cAMP responsive element binding protein like 2)
- ASB11 (ankyrin repeat and SOCS box containing 11)
- FZD5 (frizzled class receptor 5)
- PHF8 (PHD finger protein 8)
- HAUS3 (HAUS augmin like complex subunit 3)
- CREB1 (cAMP responsive element binding protein 1)
- ZNF652 (zinc finger protein 652)
- WEE1 (WEE1 G2 checkpoint kinase)
- SON (SON DNA and RNA binding protein)
- UBXN2B (UBX domain protein 2B)
- LCOR (ligand dependent nuclear receptor corepressor)

Weak evidence from PAR-CLIP, PMID 23592263 (12):
- ARAP2 (ArfGAP with RhoGAP domain, ankyrin repeat and PH domain 2)
- ARID1A (AT-rich interaction domain 1A)
- CREBRF (CREB3 regulatory factor)
- CTTN (cortactin)
- IRF2BP2 (interferon regulatory factor 2 binding protein 2)
- MSMO1 (methylsterol monooxygenase 1)
- PPIL4 (peptidylprolyl isomerase like 4)
- SEC24A (SEC24 homolog A, COPII component)
- SHOC2 (SHOC2 leucine rich repeat scaffold protein)
- SMG1 (SMG1 nonsense mediated mRNA decay associated PI3K related kinase)
- TMEM64 (transmembrane protein 64)
- TMTC1 (transmembrane O-mannosyltransferase targeting cadherins 1)

Weak evidence from PAR-CLIP, PMID 24398324 (2):
CREBZF, FZD6

Weak evidence from PAR-CLIP, PMID 26701625 (2):
SGMS1 EN1

Weak evidence from PAR-CLIP, PMID 27292025 (5):
- CCND1 (cyclin D1)
- LUZP1 (leucine zipper protein 1)
- SMAD2 (SMAD family member 2)
- TNS1 (tensin 1)
- ZMAT2 (zinc finger matrin-type 2)

microRNA: hsa-miR-4666a-3p
